Molecular mechanisms underlying the neuroprotective effects of polyphenols: implications for cognitive function
Molecular mechanisms underlying the neuroprotective effects of polyphenols: implications for cognitive function. Justyna Godos, et al. EXCLI J. 2025;24(NA). PMC12511531, F4

Modulation of neurotrophic factors by dietary polyphenols. Dietary polyphenols modulate the expression of BDNF in the brain, particularly in regions involved in learning and memory, such as the hippocampus. This regulation of BDNF contributes to the growth, maintenance, and survival of neurons and promotes neuroplasticity, which is crucial for cognitive function. The specific mechanisms through which polyphenols exert these effects depend on the class of polyphenol, with flavonoids, phenolic acids, and stilbenes activating different signaling pathways such as CREB, SIRT1, and ERK/PI3K. Furthermore, polyphenols' antioxidant and anti-inflammatory effects may also indirectly support BDNF expression, particularly in the context of neurodegenerative diseases

Text mining of the figure suggests these Homo sapiens genes: CREB1, CREB3, CREB5, CREB3L1, CREB3L2, CREB3L3, CREB3L4, CREM, ATF1, ATF2, SIRT1, PIK3CA, PIK3CB, PIK3CD, PIK3CG, PIK3R3, PIK3R4, PIK3R5, PIK3R6, PIK3R1, PIK3R2, EPHB2, MAPK1, MAPK3, BDNF
